Reaction: (2E,4E)-decadienoyl-CoA + H(+) + NADPH = (3E)-decenoyl-CoA + NADP(+)
Mass and charge balanced.

The same reaction in each source database:
- BiGG: Nicotinamide adenine dinucleotide phosphate + 3-Decenoyl Coenzyme A = H+ + Nicotinamide adenine dinucleotide phosphate - reduced + 2,4-Decadienoyl Coenzyme A
- Rhea: (2E,4E)-decadienoyl-CoA + NADPH + H(+) = (3E)-decenoyl-CoA + NADP(+)
- VMH: h + Nicotinamide adenine dinucleotide phosphate - reduced + cis2trans4decadienoylcoa => Nicotinamide adenine dinucleotide phosphate + 3-decenoylcoa

Names: Reduction (C10:2->C10:1), Mitochondrial; Fatty Acid Beta Oxidation (C10:2->C10:1), Peroxisomal

Source identifiers: BiGG FAOXC102C101m, BiGG FAOXC102C101x, Rhea 44916, VMH FAOXTC102C101m
MetaNetX MNXR190370
